arpin (ZFIN:ZDB-GENE-050417-304)
GO-CAM causal activity model. Organism: Danio rerio.

Annotated activities:
- arpin has no recorded molecular function [GO_REF:0000015]
- arpin acts causally upstream of or within negative regulation of cell migration [PMID 24132237]